Pathway figure: Upper Aerodigestive Tract Squamous Cell Carcinomas Show Distinct Overall DNA Methylation Profiles and Different Molecular Mechanisms behind WNT Signaling Disruption
Paper: Upper Aerodigestive Tract Squamous Cell Carcinomas Show Distinct Overall DNA Methylation Profiles and Different Molecular Mechanisms behind WNT Signaling Disruption. Sheila Coelho Soares-Lima, et al. Cancers (Basel). 2021 Jun;13(12):3014. PMC8234055, F4
Possible Homo sapiens genes, matched automatically to the figure's text: HSD11B2, ROM1, CASR, CXADR, PRKAR1A, SPG7, NR1I3, TRIM13, CXADRP1, C5, C6, C7, C8A, C8B, C8G, C9, F11R

Caption: WNT pathway disruption by DNA methylation alterations in ESCC, LSCC, OSCC and OPSCC. Schematic representation of the WNT pathway showing the genes involved and their DMR alterations in: (A) esophageal squamous cell carcinoma (ESCC); (B) laryngeal squamous cell carcinoma (LSCC); (C) oral cavity squamous cell carcinoma (OSCC); (D) oropharyngeal squamous cell carcinoma (OPSCC). Each rectangle represents a gene involved in the pathway and is divided into two halves: the left halves represent the DMRs annotated to promoters; and the right halves represent the DMRs annotated outside promoters. The colors indicate whether the region was found to be hypermethylated (red) or hypomethylated (blue) in each tumor relative to their respective non-tumor tissue. When more than one DMR was differentially methylated in a given region, the mean delta beta of all DMRs was represented.
